YPC1 (Alkaline ceramidase YPC1, P38298), Saccharomyces cerevisiae S288c

Lipid metabolism enzyme curated in SwissLipids (SLP:000000372). Curated reactions: 6.

1. H2O + N-(hexanoyl)-sphinganine => hexanoate + octadecasphinganine (RHEA:38888)
2. N-(hexadecanoyl)-4-hydroxysphinganine + H2O => hexadecanoate + 4-hydroxysphinganine (RHEA:33756)
3. N-(hexadecanoyl)-sphing-4-enine + H2O => octadecasphing-4-enine + hexadecanoate (RHEA:38892)
4. N-(hexadecanoyl)-4-hydroxysphinganine + H2O <= hexadecanoate + 4-hydroxysphinganine (RHEA:33757)
5. hexadecanoate + octadecasphinganine => H2O + N-(hexadecanoyl)-sphinganine (RHEA:43441)
6. 1 H2O + 1 Ceramide (t18:0) <= 1 4-hydroxysphinganine + 1 Fatty acids (RHEA:33557)